A KEGG ortholog group

[Diseases]
- Disorders of adaptive immunity (H02526)

[Functional classification]
- KEGG Orthology (KO) > Brite Hierarchies > Protein families: genetic information processing > Membrane trafficking
- Membrane trafficking > Endocytosis > Macropinocytosis > Others

This ortholog is switch-associated protein 70.
KEGG ortholog K20072
Symbol: SWAP70

[Genes in model organisms]
- Homo sapiens (human): SWAP70, DEF6
- Mus musculus (house mouse): Swap70, Def6
- Rattus norvegicus (rat): Swap70, Def6
- Danio rerio (zebrafish): def6b, swap70a, def6a, swap70b, def6c

[References]
- Hilpela P et al. SWAP-70 identifies a transitional subset of actin filaments in motile cells. Mol Biol Cell 14:3242-53 (2003) doi:10.1091/mbc.E03-01-0043
